holo-[compactin nonaketide synthase] + 9 malonyl-CoA + 11 NADPH + 20 H(+) = dihydro-ML-236C-[compactin nonaketide synthase] + 9 CO2 + 11 NADP(+) + 9 CoA + 6 H2O
Rhea reaction RHEA:57612

Left side:
- holo-[compactin nonaketide synthase]: GENERIC:14940; reactive part O-(pantetheine-4'-phosphoryl)-L-serine residue (CHEBI:64479)
- 9 x malonyl-CoA [malonyl-CoA(5−)]: CHEBI:57384; formula C24H33N7O19P3S, charge -5; SMILES CC(C)(COP(=O)([O-])OP(=O)([O-])OC[C@H]1O[C@@H](n2cnc3c(N)ncnc32)[C@H](O)[C@@H]1OP(=O)([O-])[O-])[C@@H](O)C(=O)NCCC(=O)NCCSC(=O)CC(=O)[O-]
- 11 x NADPH [NADPH(4−)]: CHEBI:57783; formula C21H26N7O17P3, charge -4; SMILES NC(=O)C1=CN([C@@H]2O[C@H](COP(=O)([O-])OP(=O)([O-])OC[C@H]3O[C@@H](n4cnc5c(N)ncnc54)[C@H](OP(=O)([O-])[O-])[C@@H]3O)[C@@H](O)[C@H]2O)C=CC1
- 20 x H(+) [hydron]: CHEBI:15378; formula H, charge 1; SMILES [H+]
Right side:
- dihydro-ML-236C-[compactin nonaketide synthase]: GENERIC:14941; reactive part O-[S-(4a,5-dihydro-ML-236C carboxy)pantetheine-4'-phosphoryl]-L-serine residue (CHEBI:142039)
- 9 x CO2 [carbon dioxide]: CHEBI:16526; formula CO2, charge 0; SMILES O=C=O
- 9 x CoA [coenzyme A(4−)]: CHEBI:57287; formula C21H32N7O16P3S, charge -4; SMILES CC(C)(COP(=O)([O-])OP(=O)([O-])OC[C@H]1O[C@@H](n2cnc3c(N)ncnc32)[C@H](O)[C@@H]1OP(=O)([O-])[O-])[C@@H](O)C(=O)NCCC(=O)NCCS
- 11 x NADP(+) [NADP(3−)]: CHEBI:58349; formula C21H25N7O17P3, charge -3; SMILES NC(=O)c1ccc[n+]([C@@H]2O[C@H](COP(=O)([O-])OP(=O)([O-])OC[C@H]3O[C@@H](n4cnc5c(N)ncnc54)[C@H](OP(=O)([O-])[O-])[C@@H]3O)[C@@H](O)[C@H]2O)c1
- 6 x H2O [water]: CHEBI:15377; formula H2O, charge 0; SMILES O
Reaction SMILES (left to right): *N[C@@H](COP(=O)([O-])OCC(C)(C)[C@@H](O)C(=O)NCCC(=O)NCCS)C(*)=O.CC(C)(COP(=O)([O-])OP(=O)([O-])OC[C@H]1O[C@@H](N2C=NC3=C2N=CN=C3N)[C@H](O)[C@@H]1OP(=O)([O-])[O-])[C@@H](O)C(=O)NCCC(=O)NCCSC(=O)CC(=O)[O-].CC(C)(COP(=O)([O-])OP(=O)([O-])OC[C@H]1O[C@@H](N2C=NC3=C2N=CN=C3N)[C@H](O)[C@@H]1OP(=O)([O-])[O-])[C@@H](O)C(=O)NCCC(=O)NCCSC(=O)CC(=O)[O-].CC(C)(COP(=O)([O-])OP(=O)([O-])OC[C@H]1O[C@@H](N2C=NC3=C2N=CN=C3N)[C@H](O)[C@@H]1OP(=O)([O-])[O-])[C@@H](O)C(=O)NCCC(=O)NCCSC(=O)CC(=O)[O-].CC(C)(COP(=O)([O-])OP(=O)([O-])OC[C@H]1O[C@@H](N2C=NC3=C2N=CN=C3N)[C@H](O)[C@@H]1OP(=O)([O-])[O-])[C@@H](O)C(=O)NCCC(=O)NCCSC(=O)CC(=O)[O-].CC(C)(COP(=O)([O-])OP(=O)([O-])OC[C@H]1O[C@@H](N2C=NC3=C2N=CN=C3N)[C@H](O)[C@@H]1OP(=O)([O-])[O-])[C@@H](O)C(=O)NCCC(=O)NCCSC(=O)CC(=O)[O-].CC(C)(COP(=O)([O-])OP(=O)([O-])OC[C@H]1O[C@@H](N2C=NC3=C2N=CN=C3N)[C@H](O)[C@@H]1OP(=O)([O-])[O-])[C@@H](O)C(=O)NCCC(=O)NCCSC(=O)CC(=O)[O-].CC(C)(COP(=O)([O-])OP(=O)([O-])OC[C@H]1O[C@@H](N2C=NC3=C2N=CN=C3N)[C@H](O)[C@@H]1OP(=O)([O-])[O-])[C@@H](O)C(=O)NCCC(=O)NCCSC(=O)CC(=O)[O-].CC(C)(COP(=O)([O-])OP(=O)([O-])OC[C@H]1O[C@@H](N2C=NC3=C2N=CN=C3N)[C@H](O)[C@@H]1OP(=O)([O-])[O-])[C@@H](O)C(=O)NCCC(=O)NCCSC(=O)CC(=O)[O-].CC(C)(COP(=O)([O-])OP(=O)([O-])OC[C@H]1O[C@@H](N2C=NC3=C2N=CN=C3N)[C@H](O)[C@@H]1OP(=O)([O-])[O-])[C@@H](O)C(=O)NCCC(=O)NCCSC(=O)CC(=O)[O-].NC(=O)C1=CN([C@@H]2O[C@H](COP(=O)([O-])OP(=O)([O-])OC[C@H]3O[C@@H](N4C=NC5=C4N=CN=C5N)[C@H](OP(=O)([O-])[O-])[C@@H]3O)[C@@H](O)[C@H]2O)C=CC1.NC(=O)C1=CN([C@@H]2O[C@H](COP(=O)([O-])OP(=O)([O-])OC[C@H]3O[C@@H](N4C=NC5=C4N=CN=C5N)[C@H](OP(=O)([O-])[O-])[C@@H]3O)[C@@H](O)[C@H]2O)C=CC1.NC(=O)C1=CN([C@@H]2O[C@H](COP(=O)([O-])OP(=O)([O-])OC[C@H]3O[C@@H](N4C=NC5=C4N=CN=C5N)[C@H](OP(=O)([O-])[O-])[C@@H]3O)[C@@H](O)[C@H]2O)C=CC1.NC(=O)C1=CN([C@@H]2O[C@H](COP(=O)([O-])OP(=O)([O-])OC[C@H]3O[C@@H](N4C=NC5=C4N=CN=C5N)[C@H](OP(=O)([O-])[O-])[C@@H]3O)[C@@H](O)[C@H]2O)C=CC1.NC(=O)C1=CN([C@@H]2O[C@H](COP(=O)([O-])OP(=O)([O-])OC[C@H]3O[C@@H](N4C=NC5=C4N=CN=C5N)[C@H](OP(=O)([O-])[O-])[C@@H]3O)[C@@H](O)[C@H]2O)C=CC1.NC(=O)C1=CN([C@@H]2O[C@H](COP(=O)([O-])OP(=O)([O-])OC[C@H]3O[C@@H](N4C=NC5=C4N=CN=C5N)[C@H](OP(=O)([O-])[O-])[C@@H]3O)[C@@H](O)[C@H]2O)C=CC1.NC(=O)C1=CN([C@@H]2O[C@H](COP(=O)([O-])OP(=O)([O-])OC[C@H]3O[C@@H](N4C=NC5=C4N=CN=C5N)[C@H](OP(=O)([O-])[O-])[C@@H]3O)[C@@H](O)[C@H]2O)C=CC1.NC(=O)C1=CN([C@@H]2O[C@H](COP(=O)([O-])OP(=O)([O-])OC[C@H]3O[C@@H](N4C=NC5=C4N=CN=C5N)[C@H](OP(=O)([O-])[O-])[C@@H]3O)[C@@H](O)[C@H]2O)C=CC1.NC(=O)C1=CN([C@@H]2O[C@H](COP(=O)([O-])OP(=O)([O-])OC[C@H]3O[C@@H](N4C=NC5=C4N=CN=C5N)[C@H](OP(=O)([O-])[O-])[C@@H]3O)[C@@H](O)[C@H]2O)C=CC1.NC(=O)C1=CN([C@@H]2O[C@H](COP(=O)([O-])OP(=O)([O-])OC[C@H]3O[C@@H](N4C=NC5=C4N=CN=C5N)[C@H](OP(=O)([O-])[O-])[C@@H]3O)[C@@H](O)[C@H]2O)C=CC1.NC(=O)C1=CN([C@@H]2O[C@H](COP(=O)([O-])OP(=O)([O-])OC[C@H]3O[C@@H](N4C=NC5=C4N=CN=C5N)[C@H](OP(=O)([O-])[O-])[C@@H]3O)[C@@H](O)[C@H]2O)C=CC1.[H+].[H+].[H+].[H+].[H+].[H+].[H+].[H+].[H+].[H+].[H+].[H+].[H+].[H+].[H+].[H+].[H+].[H+].[H+].[H+]>>*N[C@@H](COP(=O)([O-])OCC(C)(C)[C@@H](O)C(=O)NCCC(=O)NCCSC(=O)C[C@H](O)C[C@H](O)CC[C@H]1[C@@H](C)/C=C\[C@@]2([H])CCCC[C@]12[H])C(*)=O.O=C=O.O=C=O.O=C=O.O=C=O.O=C=O.O=C=O.O=C=O.O=C=O.O=C=O.NC(=O)C1=CC=C[N+]([C@@H]2O[C@H](COP(=O)([O-])OP(=O)([O-])OC[C@H]3O[C@@H](N4C=NC5=C4N=CN=C5N)[C@H](OP(=O)([O-])[O-])[C@@H]3O)[C@@H](O)[C@H]2O)=C1.NC(=O)C1=CC=C[N+]([C@@H]2O[C@H](COP(=O)([O-])OP(=O)([O-])OC[C@H]3O[C@@H](N4C=NC5=C4N=CN=C5N)[C@H](OP(=O)([O-])[O-])[C@@H]3O)[C@@H](O)[C@H]2O)=C1.NC(=O)C1=CC=C[N+]([C@@H]2O[C@H](COP(=O)([O-])OP(=O)([O-])OC[C@H]3O[C@@H](N4C=NC5=C4N=CN=C5N)[C@H](OP(=O)([O-])[O-])[C@@H]3O)[C@@H](O)[C@H]2O)=C1.NC(=O)C1=CC=C[N+]([C@@H]2O[C@H](COP(=O)([O-])OP(=O)([O-])OC[C@H]3O[C@@H](N4C=NC5=C4N=CN=C5N)[C@H](OP(=O)([O-])[O-])[C@@H]3O)[C@@H](O)[C@H]2O)=C1.NC(=O)C1=CC=C[N+]([C@@H]2O[C@H](COP(=O)([O-])OP(=O)([O-])OC[C@H]3O[C@@H](N4C=NC5=C4N=CN=C5N)[C@H](OP(=O)([O-])[O-])[C@@H]3O)[C@@H](O)[C@H]2O)=C1.NC(=O)C1=CC=C[N+]([C@@H]2O[C@H](COP(=O)([O-])OP(=O)([O-])OC[C@H]3O[C@@H](N4C=NC5=C4N=CN=C5N)[C@H](OP(=O)([O-])[O-])[C@@H]3O)[C@@H](O)[C@H]2O)=C1.NC(=O)C1=CC=C[N+]([C@@H]2O[C@H](COP(=O)([O-])OP(=O)([O-])OC[C@H]3O[C@@H](N4C=NC5=C4N=CN=C5N)[C@H](OP(=O)([O-])[O-])[C@@H]3O)[C@@H](O)[C@H]2O)=C1.NC(=O)C1=CC=C[N+]([C@@H]2O[C@H](COP(=O)([O-])OP(=O)([O-])OC[C@H]3O[C@@H](N4C=NC5=C4N=CN=C5N)[C@H](OP(=O)([O-])[O-])[C@@H]3O)[C@@H](O)[C@H]2O)=C1.NC(=O)C1=CC=C[N+]([C@@H]2O[C@H](COP(=O)([O-])OP(=O)([O-])OC[C@H]3O[C@@H](N4C=NC5=C4N=CN=C5N)[C@H](OP(=O)([O-])[O-])[C@@H]3O)[C@@H](O)[C@H]2O)=C1.NC(=O)C1=CC=C[N+]([C@@H]2O[C@H](COP(=O)([O-])OP(=O)([O-])OC[C@H]3O[C@@H](N4C=NC5=C4N=CN=C5N)[C@H](OP(=O)([O-])[O-])[C@@H]3O)[C@@H](O)[C@H]2O)=C1.NC(=O)C1=CC=C[N+]([C@@H]2O[C@H](COP(=O)([O-])OP(=O)([O-])OC[C@H]3O[C@@H](N4C=NC5=C4N=CN=C5N)[C@H](OP(=O)([O-])[O-])[C@@H]3O)[C@@H](O)[C@H]2O)=C1.CC(C)(COP(=O)([O-])OP(=O)([O-])OC[C@H]1O[C@@H](N2C=NC3=C2N=CN=C3N)[C@H](O)[C@@H]1OP(=O)([O-])[O-])[C@@H](O)C(=O)NCCC(=O)NCCS.CC(C)(COP(=O)([O-])OP(=O)([O-])OC[C@H]1O[C@@H](N2C=NC3=C2N=CN=C3N)[C@H](O)[C@@H]1OP(=O)([O-])[O-])[C@@H](O)C(=O)NCCC(=O)NCCS.CC(C)(COP(=O)([O-])OP(=O)([O-])OC[C@H]1O[C@@H](N2C=NC3=C2N=CN=C3N)[C@H](O)[C@@H]1OP(=O)([O-])[O-])[C@@H](O)C(=O)NCCC(=O)NCCS.CC(C)(COP(=O)([O-])OP(=O)([O-])OC[C@H]1O[C@@H](N2C=NC3=C2N=CN=C3N)[C@H](O)[C@@H]1OP(=O)([O-])[O-])[C@@H](O)C(=O)NCCC(=O)NCCS.CC(C)(COP(=O)([O-])OP(=O)([O-])OC[C@H]1O[C@@H](N2C=NC3=C2N=CN=C3N)[C@H](O)[C@@H]1OP(=O)([O-])[O-])[C@@H](O)C(=O)NCCC(=O)NCCS.CC(C)(COP(=O)([O-])OP(=O)([O-])OC[C@H]1O[C@@H](N2C=NC3=C2N=CN=C3N)[C@H](O)[C@@H]1OP(=O)([O-])[O-])[C@@H](O)C(=O)NCCC(=O)NCCS.CC(C)(COP(=O)([O-])OP(=O)([O-])OC[C@H]1O[C@@H](N2C=NC3=C2N=CN=C3N)[C@H](O)[C@@H]1OP(=O)([O-])[O-])[C@@H](O)C(=O)NCCC(=O)NCCS.CC(C)(COP(=O)([O-])OP(=O)([O-])OC[C@H]1O[C@@H](N2C=NC3=C2N=CN=C3N)[C@H](O)[C@@H]1OP(=O)([O-])[O-])[C@@H](O)C(=O)NCCC(=O)NCCS.CC(C)(COP(=O)([O-])OP(=O)([O-])OC[C@H]1O[C@@H](N2C=NC3=C2N=CN=C3N)[C@H](O)[C@@H]1OP(=O)([O-])[O-])[C@@H](O)C(=O)NCCC(=O)NCCS.[H]O[H].[H]O[H].[H]O[H].[H]O[H].[H]O[H].[H]O[H]
Status: approved, chemically balanced.

Enzymes curated in Swiss-Prot (2 proteins, 1 organisms):
- Penicillium citrinum: mlcA, Compactin nonaketide synthase, polyketide synthase component (Q8J0F7; curator inference); mlcG, Compactin nonaketide synthase, enoyl reductase component (Q8J0F9; curator inference)

Literature: PMID:15034683, PMID:12172803
